MNXR107326: steroid,NADPH-hemoprotein reductase:oxygen oxidoreductase (21-hydroxylating)

Reaction: 21-Hydroxysteroid (MNXM726286) + [Oxidized NADPH---hemoprotein reductase] (MNXM729103) + H2O (WATER) = [Reduced NADPH---hemoprotein reductase] (MNXM728239) + O2 (MNXM735438) + Steroid (MNXM739431)
Not balanced or not checked.
Compounds:
- 21-Hydroxysteroid (MNXM726286; keggC:C02506)
- [Oxidized NADPH---hemoprotein reductase] (MNXM729103; keggC:C03161)
- H2O (WATER; mnx:WATER), H2O, charge 0, SMILES [H]O[H]
- [Reduced NADPH---hemoprotein reductase] (MNXM728239; keggC:C03024)
- O2 (MNXM735438; chebi:15379), O2, charge 0, SMILES O=O
- Steroid (MNXM739431; keggC:C00377)
EC numbers: 1.14.14.16 (steroid 21-monooxygenase)

The same reaction in each source database:
- KEGG R02130 (steroid,NADPH-hemoprotein reductase:oxygen oxidoreductase (21-hydroxylating)): Steroid + [Reduced NADPH---hemoprotein reductase] + Oxygen <=> 21-Hydroxysteroid + [Oxidized NADPH---hemoprotein reductase] + H2O
